F-box and leucine-rich repeat protein 21
KEGG ortholog K10287
Symbol: FBXL21

Pathways
  Circadian rhythm (map04710)

Functional classification
  KEGG Orthology (KO) > Brite Hierarchies > Protein families: genetic information processing > Ubiquitin system
  Ubiquitin system > Ubiquitin ligases (E3) > Multi subunit type E3 > SCF complex > Target recognizing subunit (F-box)

Genes in model organisms
  Mus musculus (house mouse): Fbxl21
  Rattus norvegicus (rat): Fbxl21
  Danio rerio (zebrafish): fbxl3l

References
  Dardente H et al. Implication of the F-Box Protein FBXL21 in circadian pacemaker function in mammals. PLoS One 3:e3530 (2008) doi:10.1371/journal.pone.0003530
